Caption: The Glycolytic pathway in S. coelicolor M145 with genes encoding enzymes. The intensity of the color indicates the level of expression relative to hrdB
Paper: Transcriptional analysis of genes associated with glycolysis in Streptomyces coelicolor M145. Ingrid V. Alanis-Pérez, et al. Int Microbiol. 2025 Nov 4;28(8). PMC12727718, F1
Pathway figure: Glycolytic pathway in S
